superpathway of steroid hormone biosynthesis

Organisms with evidence: Arabidopsis thaliana, Homo sapiens, Mycobacterium tuberculosis H37Rv
Source: MetaCyc
The source copy stores no step order; order and directions below are inferred from shared metabolites.

Steps:
1. cholesterol + oxygen + 2 reduced  adrenodoxin + 2 H+ => (22R)-hydroxycholesterol + H2O + 2 oxidized adrenodoxin (EC 1.14.13.-; RXN-7875)
   enzyme: cholesterol hydroxylase [Arabidopsis thaliana], encoded by CYP90B1 (At3g50660)
   enzyme: cholesterol 22-β-hydroxylase [Homo sapiens], encoded by CYP11A1 (P05108); located in membrane, mitochondrion
2. (22R)-hydroxycholesterol + oxygen + 2 reduced  adrenodoxin + 2 H+ => (20R,22R)-dihydroxycholesterol + H2O + 2 oxidized adrenodoxin (RXN66-338)
   enzyme: 22-β-hydroxycholesterol 20-α-hydroxylase [Homo sapiens], encoded by CYP11A1 (P05108); located in membrane, mitochondrion
3. (20R,22R)-dihydroxycholesterol + oxygen + 2 reduced  adrenodoxin + 2 H+ => pregnenolone + 4-methylpentanal + 2 oxidized adrenodoxin + 2 H2O (RXN66-339)
   enzyme: 20-α-22-β-dihydroxycholesterol side-chain lyase [Homo sapiens], encoded by CYP11A1 (P05108); located in membrane, mitochondrion
4. pregnenolone => pregnenolone [out] (TRANS-RXN-421)
   no enzyme is linked to this step in the database
5. pregnenolone + a reduced [NADPH-hemoprotein reductase] + oxygen => 17-α-hydroxypregnenolone + an oxidized [NADPH-hemoprotein reductase] + H2O (EC 1.14.14.19; RXN66-340)
   enzyme: pregnenolone 17-α-hydroxylase [Homo sapiens], encoded by CYP17A1 (P05093); located in membrane, endoplasmic reticulum
   follows step 3
6. 17-α-hydroxypregnenolone + a reduced [NADPH-hemoprotein reductase] + oxygen => 3-β-hydroxyandrost-5-en-17-one + acetate + an oxidized [NADPH-hemoprotein reductase] + H2O + H+ (EC 1.14.14.32; RXN66-341)
   enzyme: 17-α-hydroxypregnenolone 17,20-lyase [Homo sapiens], encoded by CYP17A1 (P05093); located in membrane, endoplasmic reticulum
7. 3-β-hydroxyandrost-5-en-17-one + NAD+ <=> 5-androstene-3,17-dione + NADH + H+ (EC 1.1.1.145; RXN66-342)
   enzyme: DHA dehydrogenase [Homo sapiens], encoded by HSD3B1 (P14060); located in endoplasmic reticulum, membrane, mitochondrion
   enzyme: DHA dehydrogenase [Homo sapiens], encoded by HSD3B2 (P26439); located in membrane, endoplasmic reticulum, mitochondrion
   enzyme: dehydroepiandrosterone dehydrogenase [Mycobacterium tuberculosis], encoded by hsdD (Rv1106c); inhibited by trilostane (competitive); located in cytosol
8. 5-androstene-3,17-dione => androst-4-ene-3,17-dione (EC 5.3.3.1; RXN66-362)
   enzyme: 5-androstene-3,17-dione isomerase [Mycobacterium tuberculosis], encoded by hsdD (Rv1106c); located in cytosol
   enzyme: androstenedione isomerase [Homo sapiens], encoded by HSD3B2 (P26439); located in membrane, endoplasmic reticulum, mitochondrion
   enzyme: androstenedione isomerase [Homo sapiens], encoded by HSD3B1 (P14060); located in endoplasmic reticulum, membrane, mitochondrion
9. androst-4-ene-3,17-dione + NADPH + H+ => testosterone + NADP+ (EC 1.1.1.64; 1.1.1.64-RXN)
   enzyme: androstenedione reductase [Homo sapiens], encoded by HSD17B3 (P37058)
   enzyme: Aldo-keto reductase family 1 member C3 [Homo sapiens], encoded by AKR1C3 (P42330)
10. testosterone + a reduced [NADPH-hemoprotein reductase] + oxygen => 19-hydroxytestosterone + an oxidized [NADPH-hemoprotein reductase] + H2O (RXN66-347)
   enzyme: testosterone 19-hydroxylase [Homo sapiens], encoded by CYP19A1 (P11511); located in membrane
11. 19-hydroxytestosterone + a reduced [NADPH-hemoprotein reductase] + oxygen => 19-oxo-testosterone + an oxidized [NADPH-hemoprotein reductase] + 2 H2O (RXN66-348)
   enzyme: 19-hydroxytestosterone 19-dehydrogenase [Homo sapiens], encoded by CYP19A1 (P11511); located in membrane
12. 19-oxo-testosterone + oxygen + a reduced [NADPH-hemoprotein reductase] => 17β-estradiol + H2O + formate + an oxidized [NADPH-hemoprotein reductase] + H+ (RXN66-349)
   enzyme: 19-oxotestosterone 2-βhydroxylase [Homo sapiens], encoded by CYP19A1 (P11511); located in membrane
13. 17β-estradiol + NADP+ <=> estrone + NADPH + H+ (EC 1.1.1.62; ESTRADIOL-17-BETA-DEHYDROGENASE-RXN)
   enzyme: estradiol-17β dehydrogenase / estrone reductase [Arabidopsis thaliana], encoded by HSD1 (At5g50600)
   enzyme: estradiol-17β:NAD(P)+ 17-oxidoreductase [Homo sapiens], encoded by HSD17B7 (UNQ2563/PRO6243); located in endoplasmic reticulum membrane
14. pregnenolone + NAD+ <=> pregn-5-ene-3,20-dione + NADH + H+ (EC 1.1.1.145; RXN66-353)
   enzyme: pregnenolone 3-dehydrogenase [Homo sapiens], encoded by HSD3B2 (P26439); located in membrane, endoplasmic reticulum, mitochondrion
   enzyme: pregnenolone dehydrogenase [Mycobacterium tuberculosis], encoded by hsdD (Rv1106c); located in cytosol
   enzyme: pregnenolone 3-dehydrogenase [Homo sapiens], encoded by HSD3B1 (P14060); located in endoplasmic reticulum, membrane, mitochondrion
   follows step 4, 3
15. pregn-5-ene-3,20-dione => progesterone (EC 5.3.3.1; RXN66-354)
   enzyme: progesterone isomerase [Homo sapiens], encoded by HSD3B2 (P26439); located in membrane, endoplasmic reticulum, mitochondrion
   enzyme: preg-5-en-3,20-dione isomerase [Mycobacterium tuberculosis], encoded by hsdD (Rv1106c); located in cytosol
   enzyme: progesterone isomerase [Homo sapiens], encoded by HSD3B1 (P14060); located in endoplasmic reticulum, membrane, mitochondrion
16. progesterone + a reduced [NADPH-hemoprotein reductase] + oxygen => 11-deoxycorticosterone + an oxidized [NADPH-hemoprotein reductase] + H2O (EC 1.14.14.16; RXN66-358)
   enzyme: progesterone 21-hydroxylase [Homo sapiens], encoded by CYP21A2 (P08686); located in membrane, endoplasmic reticulum
17. 11-deoxycorticosterone => 11-deoxycorticosterone [out] (TRANS-RXN-419)
   no enzyme is linked to this step in the database
18. 11-deoxycorticosterone + 2 reduced  adrenodoxin + oxygen + 2 H+ => corticosterone + H2O + 2 oxidized adrenodoxin (EC 1.14.15.4; RXN66-359)
   enzyme: cyp11B1 [Homo sapiens], encoded by CYP11B1 (P15538); located in membrane, mitochondrion
   enzyme: 11-deoxycorticosterone hydroxylase [Homo sapiens], encoded by CYP11B2 (P19099); located in membrane, mitochondrion
   follows step 16
19. corticosterone + oxygen + 2 reduced  adrenodoxin + 2 H+ => 18-hydroxycorticosterone + H2O + 2 oxidized adrenodoxin (EC 1.14.15.5; RXN66-360)
   enzyme: corticosterone 18-hydroxylase [Homo sapiens], encoded by CYP11B2 (P19099); located in membrane, mitochondrion
   enzyme: Cytochrome P450 11B2, mitochondrial [Homo sapiens], encoded by CYP11B2 (P19099); located in membrane, mitochondrion
20. 18-hydroxycorticosterone + 2 reduced  adrenodoxin + 2 H+ + oxygen => 2 H2O + aldosterone + 2 oxidized adrenodoxin (EC 1.14.15.5; RXN66-361)
   enzyme: 18-hydroxycorticosterone 18-methyl oxidase [Homo sapiens], encoded by CYP11B2 (P19099); located in membrane, mitochondrion
21. androst-4-ene-3,17-dione + a reduced [NADPH-hemoprotein reductase] + oxygen => 19-hydroxyandrostenedione + an oxidized [NADPH-hemoprotein reductase] + H2O (RXN66-344)
   enzyme: androstenedione 19-hydroxylase [Homo sapiens], encoded by CYP19A1 (P11511); located in membrane
   follows step 8
22. 19-hydroxyandrostenedione + a reduced [NADPH-hemoprotein reductase] + oxygen => 19-oxoandrostenedione + an oxidized [NADPH-hemoprotein reductase] + 2 H2O (RXN66-345)
   enzyme: 19-hydroxyandrostenedione 19-hydrogenase [Homo sapiens], encoded by CYP19A1 (P11511); located in membrane
23. 19-oxoandrostenedione + a reduced [NADPH-hemoprotein reductase] + oxygen => estrone + formate + an oxidized [NADPH-hemoprotein reductase] + H2O + H+ (RXN66-346)
   enzyme: 19-oxoandrostenedione 2-βhydroxylase [Homo sapiens], encoded by CYP19A1 (P11511); located in membrane
24. progesterone + oxygen + a reduced [NADPH-hemoprotein reductase] => 17-α-hydroxyprogesterone + an oxidized [NADPH-hemoprotein reductase] + H2O (EC 1.14.14.19; RXN66-355)
   enzyme: progesterone 17-hydroxylase [Homo sapiens], encoded by CYP17A1 (P05093); located in membrane, endoplasmic reticulum
   follows step 15
25. 17-α-hydroxyprogesterone + a reduced [NADPH-hemoprotein reductase] + oxygen => 11-desoxycortisol + an oxidized [NADPH-hemoprotein reductase] + H2O (EC 1.14.14.16; RXN66-356)
   enzyme: 17-hydroxyprogesterone 21-hydroxylase [Homo sapiens], encoded by CYP21A2 (P08686); located in membrane, endoplasmic reticulum
26. 11-desoxycortisol => 11-desoxycortisol [out] (TRANS-RXN-420)
   no enzyme is linked to this step in the database
27. 11-desoxycortisol + 2 reduced  adrenodoxin + oxygen + 2 H+ => H2O + cortisol + 2 oxidized adrenodoxin (EC 1.14.15.4; RXN66-357)
   enzyme: 11-deoxycortisol oxidase [Homo sapiens], encoded by CYP11B1 (P15538); located in membrane, mitochondrion
   follows step 25
28. testosterone + H+ + NADPH => 17-β-hydroxy-5-α-androstan-3-one + NADP+ (EC 1.3.1.22; RXN66-343)
   enzyme: testosterone 5α-reductase [Homo sapiens], encoded by SRD5A2 (P31213), SRD5A1 (P18405); located in membrane
   follows step 9

Genes (16): CYP90B1, CYP11A1, CYP17A1, HSD3B1, HSD3B2, hsdD, HSD17B3, AKR1C3, CYP19A1, HSD1, HSD17B7, CYP21A2, CYP11B1, CYP11B2, SRD5A2, SRD5A1

Identifier: PWY-7305
Pathway class: Hormone, Neurotransmitter, and Signaling Molecule Biosynthesis
Sub-pathways: pregnenolone biosynthesis; androgen biosynthesis; estradiol biosynthesis I (via estrone); glucocorticoid biosynthesis; mineralocorticoid biosynthesis; progesterone biosynthesis; estradiol biosynthesis II
Expected taxonomic range: Mammalia
